Pathway figure: Identification of host genes leading to West Nile virus encephalitis in mice brain using RNA-seq analysis
Paper: Identification of host genes leading to West Nile virus encephalitis in mice brain using RNA-seq analysis. Mukesh Kumar, et al. Sci Rep. 2016;6:26350. PMC4876452, F5
Candidate Homo sapiens genes, from OCR of the figure and alias matching: TLR1, TLR4, NOD2, OAS1, TRAF6, SYK, OAS2, RNASEL, IRF3, TNF, TLR2, TRA, MYD88, NOD1

Caption: Genes associated with pattern recognition receptors in virus sensing network activated by (A) WNV NY99 and (B) WNV Eg101 are shown. Differentially expressed genes are highlighted in color. Color intensity indicates the degree of up-regulation (red) or down-regulation (green) relative to the mock-infected mice brains. Solid lines represent direct interactions and dashed lines indirect interactions.
